Signaling by GPCR

Organism: Homo sapiens
Source: Reactome R-HSA-372790

G protein-coupled receptors (GPCRs; 7TM receptors; seven transmembrane domain receptors; heptahelical receptors; G protein-linked receptors [GPLR]) are the largest family of transmembrane receptors in humans, accounting for more than 1% of the protein-coding capacity of the human genome. All known GPCRs share a common architecture of seven membrane-spanning helices connected by intra- and extracellular loops. The extracellular loops contain two highly-conserved cysteine residues that form disulphide bonds to stabilize the structure of the receptor. They recognize diverse messengers such as light, odorants, small molecules, hormones and neurotransmitters. Most GPCRs act as guanine nucleotide exchange factors; activated by ligand binding, they promote GDP-GTP exchange on associated heterotrimeric guanine nucleotide-binding (G) proteins. There are two models for GPCR-G Protein interactions: 1) ligand-GPCR binding first, then binding to G Proteins; 2) "Pre-coupling" of GPCRs and G Proteins before ligand binding (review Oldham WM and Hamm HE, 2008). These in turn activate effector enzymes or ion channels. GPCRs are involved in a range of physiological roles which include the visual sense, smell, behavioural regulation, functions of the autonomic nervous system and regulation of the immune system and inflammation.
GPCRs are divided into classes based on sequence homology and functional similarity. The main mammalian classes, in order of size, are the Rhodopsin-like family A, the Secretin receptor family B, and the Metabotropic glutamate/pheromone receptor family C.
Evidence (PubMed): 16902930, 10202136, 18043707

Parent pathway: Signaling Pathways
Child pathways:
- GPCR downstream signalling
- GPCR ligand binding

Genes (sub-pathways included) (723): 10694, 1175, 1177, 1188, 1190, 2182, 2213, 3860, 3877, 3879, 3884, 3902, 5585, 8967, 9208, 9250, ABHD12, ABHD6, ABR, ACKR1, ACKR2, ACKR3, ACKR4, ADCY1, ADCY2, ADCY3, ADCY4, ADCY5, ADCY6, ADCY7, ADCY8, ADCY9, ADCYAP1, ADCYAP1R1, ADGRE1, ADGRE2, ADGRE3, ADGRE5, ADM, ADM2, ADORA1, ADORA2A, ADORA2B, ADORA3, ADRA1A, ADRA1B, ADRA1D, ADRA2A, ADRA2B, ADRA2C, ADRB1, ADRB2, ADRB3, AGT, AGTR1, AGTR2, AHCYL1, AKAP13, AKT1, AKT2, AKT3, ANXA1, APLN, APLNR, APP, ARHGEF1, ARHGEF10, ARHGEF10L, ARHGEF11, ARHGEF12, ARHGEF15, ARHGEF16, ARHGEF17, ARHGEF18, ARHGEF19, ARHGEF2, ARHGEF25, ARHGEF26, ARHGEF3, ARHGEF33, ARHGEF35, ARHGEF37, ARHGEF38, ARHGEF39, ARHGEF4, ARHGEF40, ARHGEF5, ARHGEF6, ARHGEF7, ARHGEF9, ARRB1, ARRB2, AVP, AVPR1A, AVPR1B, AVPR2, BDKRB1, BDKRB2, BRS3, BTK, C3, C3AR1, C5, C5AR1, C5AR2, CALCA, CALCB, CALCR, CALCRL, CALM1, CAMK2A, CAMK2B, CAMK2D, CAMK2G, CAMK4, CAMKK1, CAMKK2, CASR, CCK, CCKAR, CCKBR, CCL1, CCL11, CCL13, CCL16, CCL17, CCL19, CCL2, CCL20, CCL21, CCL22, CCL23, CCL25, CCL27, CCL28, CCL3, CCL3L1, CCL4, CCL4L1, CCL5, CCL7, CCR1, CCR10, CCR2, CCR3, CCR4, CCR5, CCR6, CCR7, CCR8, CCR9, CCRL2, CD55, CDC42, CDK5, CGA, CHRM1, CHRM2, CHRM3, CHRM4, CHRM5, CMKLR1, CNR1, CNR2, CORT, CREB1, CRH, CRHBP, CRHR1, CRHR2, CX3CL1, CX3CR1, CXCL1, CXCL10, CXCL11, CXCL12, CXCL13, CXCL16, CXCL2, CXCL3, CXCL5, CXCL6, CXCL8, CXCL9, CXCR1, CXCR2, CXCR3, CXCR4, CXCR5, CXCR6, CYSLTR1, CYSLTR2, DAGLA, DAGLB, DGKA, DGKB, DGKD, DGKE, DGKG, DGKH, DGKI, DGKK, DGKQ, DGKZ, DHH, DRD1, DRD2, DRD3, DRD4, DRD5, ECE1, ECE2, ECT2, EDN1, EDN2, EDN3, EDNRA, EDNRB, EGFR, F2, F2R, F2RL1, F2RL2, F2RL3, FFAR1, FFAR2, FFAR3, FFAR4, FGD1, FGD2, FGD3, FGD4, FPR1, FPR2, FPR3, FSHB, FSHR, FZD1, FZD10, FZD2, FZD3, FZD4, FZD5, FZD6, FZD7, FZD8, FZD9, GABBR1, GABBR2, GAL, GALR1, GALR2, GALR3, GAST, GCG, GCGR, GHRH, GHRHR, GHRL, GHSR, GIP, GIPR, GLP1R, GLP2R, GNA11, GNA12, GNA13, GNA14, GNA15, GNAI1, GNAI2, GNAI3, GNAL, GNAQ, GNAS, GNAT1, GNAT2, GNAT3, GNAZ, GNB1, GNB2, GNB3, GNB4, GNB5, GNG10, GNG11, GNG12, GNG13, GNG2, GNG3, GNG4, GNG5, GNG7, GNG8, GNGT1, GNGT2, GNRH1, GNRH2, GNRHR, GNRHR2, GPBAR1, GPER1, GPHA2, GPHB5, GPR132, GPR143, GPR15, GPR150, GPR17, GPR176, GPR18, GPR183, GPR20, GPR25, GPR27, GPR31, GPR32, GPR35, GPR37, GPR37L1, GPR39, GPR4, GPR45, GPR55, GPR65, GPR68, GPR83, GPR84, GPRC6A, GPSM1, GPSM2, GPSM3, GRB2, GRK2, GRK3, GRK5, GRK6, GRM1, GRM2, GRM3, GRM4, GRM5, GRM6, GRM7, GRM8, GRP, GRPR, HBEGF, HCAR1, HCAR2, HCAR3, HCRT, HCRTR1, HCRTR2, HEBP1, HRAS, HRH1, HRH2, HRH3, HRH4, HTR1A, HTR1B, HTR1D, HTR1E, HTR1F, HTR2A, HTR2B, HTR2C, HTR4, HTR5A, HTR6, HTR7, IAPP, IHH, INSL3, INSL5, ITGA5, ITGB1, ITPR1, ITPR2, ITPR3, ITSN1, KALRN, KEL, KISS1, KISS1R, KNG1, KPNA2, KRAS, LHB, LHCGR, LPAR1, LPAR2, LPAR3, LPAR4, LPAR5, LPAR6, LTB4R, LTB4R2, MAPK1, MAPK3, MAPK7, MAS1, MC1R, MC2R, MC3R, MC4R, MC5R, MCF2, MCF2L, MCHR1, MCHR2, MGLL, MLN, MLNR, MMP3, MRGPRD, MTNR1A, MTNR1B, NBEA, NET1, NGEF, NLN, NMB, NMBR, NMS, NMU, NMUR1, NMUR2, NPB, NPBWR1, NPBWR2, NPFF, NPFFR1, NPFFR2, NPS, NPSR1, NPW, NPY, NPY1R, NPY2R, NPY4R, NPY5R, NRAS, NTS, NTSR1, NTSR2, OBSCN, OPN1LW, OPN1MW, OPN1SW, OPN3, OPN4, OPN5, OPRD1, OPRK1, OPRL1, OPRM1, OXER1, OXGR1, OXT, OXTR, P2RY1, P2RY10, P2RY11, P2RY12, P2RY13, P2RY14, P2RY2, P2RY4, P2RY6, PAK1, PCP2, PDE10A, PDE11A, PDE1A, PDE1B, PDE1C, PDE2A, PDE3A, PDE3B, PDE4A, PDE4B, PDE4C, PDE4D, PDE7A, PDE7B, PDE8A, PDE8B, PDPK1, PDYN, PENK, PF4, PIK3CA, PIK3CG, PIK3R1, PIK3R2, PIK3R3, PIK3R5, PIK3R6, PLA2G4A, PLCB1, PLCB2, PLCB3, PLCB4, PLEKHG2, PLEKHG5, PLPPR1, PLPPR2, PLPPR3, PLPPR4, PLPPR5, PLXNB1, PMCH, PNOC, POMC, PPBP, PPP1CA, PPP1R1B, PPP2CA, PPP2CB, PPP2R1A, PPP2R1B, PPP2R5D, PPP3CA, PPP3CB, PPP3CC, PPP3R1, PPY, PREX1, PRKACA, PRKACB, PRKACG, PRKAR1A, PRKAR1B, PRKAR2A, PRKAR2B, PRKCA, PRKCB, PRKCD, PRKCE, PRKCG, PRKCH, PRKCQ, PRKX, PRLH, PRLHR, PROK1, PROK2, PROKR1, PROKR2, PSAP, PTAFR, PTCH1, PTCH2, PTGDR, PTGDR2, PTGER1, PTGER2, PTGER3, PTGER4, PTGFR, PTGIR, PTH, PTH1R, PTH2, PTH2R, PTHLH, PYY, QRFP, QRFPR, RAMP1, RAMP2, RAMP3, RASGRF2, RASGRP1, RASGRP2, RGR, RGS1, RGS10, RGS11, RGS12, RGS13, RGS14, RGS16, RGS17, RGS18, RGS19, RGS2, RGS20, RGS21, RGS22, RGS3, RGS4, RGS5, RGS6, RGS7, RGS8, RGS9, RGSL1, RHO, RHOA, RHOB, RHOC, RLN2, RLN3, RNR2, ROCK1, ROCK2, RPS6KA1, RPS6KA2, RPS6KA3, RRH, RXFP1, RXFP2, RXFP3, RXFP4, S1PR1, S1PR2, S1PR3, S1PR4, S1PR5, SAA1, SCT, SCTR, SHC1, SHH, SMO, SOS1, SOS2, SRC, SST, SSTR1, SSTR2, SSTR3, SSTR4, SSTR5, SUCNR1, TAAR1, TAAR2, TAAR3P, TAAR5, TAAR6, TAAR8, TAAR9, TAC1, TAC3, TACR1, TACR2, TACR3, TAS1R1, TAS1R2, TAS1R3, TAS2R1, TAS2R10, TAS2R13, TAS2R14, TAS2R16, TAS2R19, TAS2R20, TAS2R3, TAS2R30, TAS2R31, TAS2R38, TAS2R39, TAS2R4, TAS2R40, TAS2R41, TAS2R42, TAS2R43, TAS2R45, TAS2R46, TAS2R5, TAS2R50, TAS2R60, TAS2R7, TAS2R8, TAS2R9, TBXA2R, TIAM1, TIAM2, TRH, TRHR, TRIO, TRPC3, TRPC6, TRPC7, TSHB, TSHR, UCN, UCN2, UCN3, UTS2, UTS2B, UTS2R, VAV1, VAV2, VAV3, VIP, VIPR1, VIPR2, WNT1, WNT10A, WNT10B, WNT11, WNT16, WNT2, WNT2B, WNT3, WNT3A, WNT4, WNT5A, WNT6, WNT7A, WNT7B, WNT8A, WNT8B, WNT9A, WNT9B, XCL1, XCL2, XCR1, XK